Pathway figure: Molecular Mechanisms Involving the Sonic Hedgehog Pathway in Lung Cancer Therapy: Recent Advances
Paper: Molecular Mechanisms Involving the Sonic Hedgehog Pathway in Lung Cancer Therapy: Recent Advances. Chao Ma, et al. Front Oncol. 2022;12:729088. PMC9010822, F1
Automatic matches of the figure's words to Homo sapiens gene names (unchecked): SUFU, SHH, MYC

Caption: The canonical HH signaling pathway. In the absence of the HH ligand (left), PTCH binds SMO, leading to its degradation. Microtubule complex containing Gli and SUFU is phosphorylated by GSK3β/PKA/CK1 to activate Gli proteins, which subsequently combine with β-TrCP to switch into transcriptional repressor (GLI-R). In the presence of HH ligand (right), SMO restriction by PTCH is relieved, active SMO moves to the primary cilium. Active Smo interacts with the SUFU/GLI complex, localized at the top of the primary cilium, GLI proteins from the complex switch into transcription activators (GLI-A), which then translocate to the nucleus and activate the HH target genes, including PTCH, GLI1, FOXA2, BCL-2, BCL-Xl, MYC, and CYCLIN family among others.
